# MOCO_RNA_motif regulon

Organism: Klebsiella pneumoniae subsp. pneumoniae MGH 78578
Source: RegPrecise 3
Regulator type: RNA regulatory element
Size: 5 genes in 1 operons
Method: comparative genomics reconstruction; positions are relative to the first gene's start codon

Regulated operons:
Operon moaA-moaB-moaC-moaD-moaE
  Element: TAACCTGTTAACACT... at -125 (score 83.2)
  moaA (KPN_00810): Molybdenum cofactor biosynthesis protein MoaA
  moaB (KPN_00811): Molybdenum cofactor biosynthesis protein MoaB
  moaC (KPN_00812): Molybdenum cofactor biosynthesis protein MoaC
  moaD (KPN_00813): Molybdopterin synthase small subunit
  moaE (KPN_00814): Molybdopterin synthase catalytic subunit

Biological process: Molybdopterin biosynthesis
Effector: Molybdenum
Regulator family: RF01055
Regulog: MOCO_RNA_motif - Enterobacteriales
